GZMB: innate immunity interactions
Curated in InnateDB. Organism: Homo sapiens.

- Cleavage reaction involving BID and GZMB (protein cleavage; GZMB as enzyme, BID as enzyme target). protease assay, T cell, T-lymphocyte cell line, PMID 15569669; protease assay, PMID 17179148; protease assay, T cell, T-lymphocyte cell line, PMID 17283187; protease assay, PMID 10805722; protease assay, T cell, T-lymphocyte cell line, PMID 16415351; protease assay, PMID 12808108; protease assay, T cell, T-lymphocyte cell line, PMID 11696597; protease assay, T cell, T-lymphocyte cell line, PMID 15014070; protease assay, T cell, T-lymphocyte cell line, PMID 19103589
- Cleavage reaction involving GZMB and ARHGDIA (protein cleavage; GZMB as enzyme, ARHGDIA as enzyme target). protease assay, T cell, T-lymphocyte cell line, PMID 19103589
- Cleavage reaction involving GZMB and Bid (protein cleavage; GZMB as enzyme, Bid as enzyme target). protease assay, PMID 17116752; protease assay, PMID 17179148; protease assay, macrophage, ascites, PMID 17283187
- Cleavage reaction involving GZMB and CASP1 (protein cleavage; GZMB as enzyme, CASP1 as enzyme target). protease assay, PMID 8700869
- Cleavage reaction involving GZMB and CASP10 (protein cleavage; GZMB as enzyme, CASP10 as enzyme target). protease assay, T cell, T-lymphocyte cell line, PMID 15569669; protease assay, PMID 8755496
- Cleavage reaction involving GZMB and CASP3 (protein cleavage; GZMB as enzyme, CASP3 as enzyme target). protease assay, T cell, T-lymphocyte cell line, PMID 15569669; protease assay, PMID 17179148; protease assay, T cell, T-lymphocyte cell line, PMID 17283187; protease assay, PMID 8755496; protease assay, T cell, T-cell acute lymphoblastic leukemia cell, PMID 12745270; protease assay, T cell, T-lymphocyte cell line, PMID 16415351; protease assay, epithelial cell, cervical cancer cell line, PMID 16495481; protease assay, PMID 8700869; protease assay, T cell, T-lymphocyte cell line, PMID 11696597; protease assay, T cell, T-lymphocyte cell line, PMID 19103589
- Cleavage reaction involving GZMB and CASP7 (cleavage; CASP7 as enzyme, GZMB as enzyme target). protease assay, PMID 15650747
- Cleavage reaction involving GZMB and CASP7 (protein cleavage; GZMB as enzyme, CASP7 as enzyme target). protease assay, T cell, T-lymphocyte cell line, PMID 15569669; protease assay, T cell, T-lymphocyte cell line, PMID 17283187; protease assay, T cell, T-lymphocyte cell line, PMID 19103589
- Cleavage reaction involving GZMB and CASP8 (protein cleavage; GZMB as enzyme, CASP8 as enzyme target). protease assay, T cell, T-lymphocyte cell line, PMID 15569669; protease assay, T cell, T-lymphocyte cell line, PMID 17283187; protease assay, T cell, T-lymphocyte cell line, PMID 19103589
- Cleavage reaction involving GZMB and CASP9 (protein cleavage; GZMB as enzyme, CASP9 as enzyme target). protease assay, PMID 8900201
- Cleavage reaction involving GZMB and CD247 (protein cleavage; GZMB as enzyme, CD247 as enzyme target). protease assay, T cell, T-lymphocyte cell line, PMID 12208735
- Cleavage reaction involving GZMB and CD2AP (protein cleavage; GZMB as enzyme, CD2AP as enzyme target). protease assay, T cell, T-lymphocyte cell line, PMID 17283187; protease assay, T cell, T-lymphocyte cell line, PMID 19103589
- Cleavage reaction involving GZMB and Casp14 (protein cleavage; GZMB as enzyme, Casp14 as enzyme target). protease assay, PMID 9823333
- Cleavage reaction involving GZMB and Casp2 (protein cleavage; GZMB as enzyme, Casp2 as enzyme target). protease assay, PMID 9078393
- Cleavage reaction involving GZMB and Casp3 (protein cleavage; GZMB as enzyme, Casp3 as enzyme target). protease assay, PMID 17116752; protease assay, PMID 17179148; protease assay, macrophage, ascites, PMID 17283187
- Cleavage reaction involving GZMB and Casp7 (protein cleavage; GZMB as enzyme, Casp7 as enzyme target). protease assay, macrophage, ascites, PMID 17283187
- Cleavage reaction involving GZMB and Cd2ap (protein cleavage; GZMB as enzyme, Cd2ap as enzyme target). protease assay, macrophage, ascites, PMID 17283187
- Cleavage reaction involving GZMB and DFFA (protein cleavage; GZMB as enzyme, DFFA as enzyme target). protease assay, T cell, T-lymphocyte cell line, PMID 17283187
- Cleavage reaction involving GZMB and FGFR1 (protein cleavage; GZMB as enzyme, FGFR1 as enzyme target). protease assay, lymphocyte, chronic myeloid leukemia cell, PMID 16798735
- Cleavage reaction involving GZMB and Fgfr1 (protein cleavage; GZMB as enzyme, Fgfr1 as enzyme target). protease assay, PMID 16798735
- Cleavage reaction involving GZMB and Gria3 (protein cleavage; GZMB as enzyme, Gria3 as enzyme target). protease assay, PMID 11160179
- Cleavage reaction involving GZMB and HSPA4 (protein cleavage; GZMB as enzyme, HSPA4 as enzyme target). protease assay, PMID 16798735
- Cleavage reaction involving GZMB and IL33 (protein cleavage; GZMB as enzyme, IL33 as enzyme target). protease assay, PMID 25313073
- Cleavage reaction involving GZMB and LAMA5 (protein cleavage; GZMB as enzyme, LAMA5 as enzyme target). protease assay, PMID 15843372
- Cleavage reaction involving GZMB and MCL1 (protein cleavage; GZMB as enzyme, MCL1 as enzyme target). protease assay, T cell, T-lymphocyte cell line, PMID 15014070
- Cleavage reaction involving GZMB and NOTCH1 (protein cleavage; GZMB as enzyme, NOTCH1 as enzyme target). protease assay, lymphocyte, chronic myeloid leukemia cell, PMID 16798735
- Cleavage reaction involving GZMB and NPM1 (protein cleavage; GZMB as enzyme, NPM1 as enzyme target). protease assay, T cell, T-lymphocyte cell line, PMID 19103589
- Cleavage reaction involving GZMB and PARP1 (protein cleavage; GZMB as enzyme, PARP1 as enzyme target). protease assay, lymphocyte, chronic myeloid leukemia cell, PMID 16798735; protease assay, T cell, T-cell acute lymphoblastic leukemia cell, PMID 12745270
- Cleavage reaction involving GZMB and PTGES3 (protein cleavage; GZMB as enzyme, PTGES3 as enzyme target). protease assay, T cell, T-lymphocyte cell line, PMID 17283187; protease assay, T cell, T-lymphocyte cell line, PMID 19103589
- Cleavage reaction involving GZMB and Ptges3 (protein cleavage; GZMB as enzyme, Ptges3 as enzyme target). protease assay, macrophage, ascites, PMID 17283187
- Cleavage reaction involving GZMB and SEBOX (protein cleavage; GZMB as enzyme, SEBOX as enzyme target). protease assay, PMID 15843372
- Cleavage reaction involving GZMB and SPTAN1 (protein cleavage; GZMB as enzyme, SPTAN1 as enzyme target). protease assay, T cell, T-lymphocyte cell line, PMID 19103589
- Cleavage reaction involving GZMB and SSB (protein cleavage; GZMB as enzyme, SSB as enzyme target). protease assay, PMID 16178869; protease assay, kidney cell line, PMID 17945310
- Cleavage reaction involving GZMB and TUBA1A (protein cleavage; GZMB as enzyme, TUBA1A as enzyme target). protease assay, epithelial cell, cervical cancer cell line, PMID 16495481
- Cleavage reaction involving GZMB and UBE4B (protein cleavage; GZMB as enzyme, UBE4B as enzyme target). protease assay, epithelial cell, cervical cancer cell line, PMID 11802788
- Cleavage reaction involving GZMB and VIM (protein cleavage; GZMB as enzyme, VIM as enzyme target). protease assay, T cell, T-lymphocyte cell line, PMID 19103589
- Cleavage reaction involving GZMB and VWF (protein cleavage; GZMB as enzyme, VWF as enzyme target). protease assay, PMID 18577516
- Cleavage reaction involving GZMB and XRCC5 (protein cleavage; GZMB as enzyme, XRCC5 as enzyme target). protease assay, PMID 8760815
- Cleavage reaction involving GZMB and XRCC6 (protein cleavage; GZMB as enzyme, XRCC6 as enzyme target). protease assay, PMID 8760815
- GZMB interacts with HSPA4 (physical association). affinity chromatography technology, natural killer cell, acute lymphoblastic leukemia cell line, PMID 12874291
- GZMB interacts with IKZF1 (physical association). electrophoretic mobility shift assay, peripheral blood mononuclear cell, PMID 9857074
- GZMB interacts with JUN (physical association). electrophoretic mobility shift assay, peripheral blood mononuclear cell, PMID 9857074
- GZMB interacts with Kpnb1 (physical association). far western blotting, PMID 15791691
- GZMB interacts with SERPINB9 (physical association). comigration in gel electrophoresis, natural killer cell, acute lymphoblastic leukemia cell line, PMID 17116752; comigration in sds page, PMID 9182575; comigration in sds page, PMID 9774654; comigration in sds page, PMID 11278311; comigration in sds page, endothelial cell, umbilical vein endothelial cell line, PMID 11485349; coimmunoprecipitation, CD8-positive, alpha-beta T cell, PMID 16547231; comigration in sds page, PMID 16405655; comigration in sds page, PMID 15494398
- GZMB interacts with Serpina3n (physical association). comigration in sds page, PMID 17015688
- GZMB interacts with Serpinb9 (physical association). comigration in sds page, PMID 9182575; comigration in sds page, PMID 16405655
- GZMB interacts with Serpinb9b (physical association). comigration in sds page, PMID 16405655